Selenocysteinyl-tRNA(Sec) biosynthesis in Shewanella baltica (strain OS185)

Class: Aminoacyl-tRNA biosynthesis

Sub-pathway: L-seryl-tRNA(Sec) from L-serine and tRNA(Sec)
Step 1 of 1: Serine--tRNA ligase, gene serS (Shew185_2211), UniProt A6WNG1, EC 6.1.1.11
  tRNA(Ser) + L-serine + ATP = L-seryl-tRNA(Ser) + AMP + diphosphate + H(+) [RHEA:12292]
  tRNA(Sec) + L-serine + ATP = L-seryl-tRNA(Sec) + AMP + diphosphate + H(+) [RHEA:42580]
  Location: Cytoplasm
  Function: Catalyzes the attachment of serine to tRNA(Ser). Is also able to aminoacylate tRNA(Sec) with serine, to form the misacylated tRNA L-seryl-tRNA(Sec), which will be further converted into selenocysteinyl-tRNA(Sec).
  Evidence for the pathway: by sequence model
